MNXR188856: Spermidine acetyltransferase

Reaction: acetyl-CoA + spermidine = H(+) + N(1)-acetylspermidine + CoA
Mass and charge balanced.
Compounds:
- acetyl-CoA (MNXM1104266; chebi:57288), C23H34N7O17P3S, charge -4, SMILES CC(=O)SCCNC(=O)CCNC(=O)[C@H](O)C(C)(C)COP(=O)([O-])OP(=O)([O-])OC[C@H]1O[C@@H](N2C=NC3=C2N=CN=C3N)[C@H](O)[C@@H]1OP(=O)([O-])[O-]
- spermidine (MNXM124; chebi:57834), C7H22N3, charge 3, SMILES [NH3+]CCCC[NH2+]CCC[NH3+]
- H(+) (MNXM1; mnx:PROTON), H, charge 1, SMILES [H+]
- N(1)-acetylspermidine (MNXM501; chebi:58324), C9H23N3O, charge 2, SMILES CC(=O)NCCC[NH2+]CCCC[NH3+]
- CoA (MNXM727276; chebi:57287), C21H32N7O16P3S, charge -4, SMILES CC(C)(COP(=O)([O-])OP(=O)([O-])OC[C@H]1O[C@@H](N2C=NC3=C2N=CN=C3N)[C@H](O)[C@@H]1OP(=O)([O-])[O-])[C@@H](O)C(=O)NCCC(=O)NCCS
EC numbers: 2.3.1.57 (diamine N-acetyltransferase)

The same reaction in each source database:
- BiGG SPMDAT1 (Spermidine acetyltransferase): N1-Acetylspermidine + Coenzyme A + H+ = Acetyl-CoA + Spermidine
- MetaCyc SPERMACTRAN-RXN: acetyl-CoA + spermidine => N1-acetylspermidine + H+ + coenzyme A
- Rhea 28150: spermidine + acetyl-CoA = N(1)-acetylspermidine + CoA + H(+)
- SABIO-RK 7731: Acetyl-CoA + Spermidine = Coenzyme A + N1-Acetylspermidine
- ModelSEED rxn09264 (SPERMACTRAN-RXN.c; Spermidine acetyltransferase): Acetyl-CoA + Spermidine = CoA + H+ + N1-Acetylspermidine
- VMH HMR_6939: h + Coenzyme A + N(1)-acetylspermidinium(2+) => Acetyl-CoA + Spermidine
- VMH RE1234C: Acetyl-CoA + Spermidine => h + Coenzyme A + N(1)-acetylspermidinium(2+)
- VMH SPMDAT1: Acetyl-CoA + Spermidine => h + Coenzyme A + N(1)-acetylspermidinium(2+)
